Pathway figure: Elevations of intraneuronal [Ca2+] are the result of an influx across the plasma membrane and the release from the ER through various channels and receptors
Paper: Alterations of the Endoplasmic Reticulum (ER) Calcium Signaling Molecular Components in Alzheimer’s Disease. Mounia Chami, et al. Cells. 2020 Dec;9(12):2577. PMC7760721, F1

Caption: Elevations of intraneuronal [Ca2+] are the result of an influx across the plasma membrane and the release from the ER through various channels and receptors. The low intraneuronal Ca2+ level is then maintained by the activity of Ca2+-binding proteins (CaBP) and involves the sodium-Ca2+ exchanger (Na+/Ca2+) acting in concert with the ATP-dependent Ca2+ pumps located at the plasma membrane and the ER. Depletion of ER Ca2+ content activates the store-operated Ca2+ entry (SOCE) pathway.
